One subsystem of OptFlux repository model iOD907, a genome-scale metabolic model of Kluyveromyces lactis NRRL Y-1140: 1 reaction and 1 gene.

1. R02101 C3 (dUMP+5,10-Methylenetetrahydrofolate=>Dihydrofolate+dTMP), EC 2.1.1.45
   C00143 5,10-Methylenetetrahydrofolate + C00365 dUMP → C00415 Dihydrofolate + C00364 dTMP  (cytoplasmic)
   Genes: CDC21_KLULA_KLLA0A07843g
   KEGG R02101

Subsystem: One carbon pool by folate and Pyrimidine metabolism